Reaction: alpha-Kdo-(2->4)-alpha-Kdo-(2->6)-lipid IVA (E. coli) + ADP-L-glycero-beta-D-manno-heptose = heptosyl-Kdo2-lipid IVA + H(+) + ADP
Mass and charge balanced.
Compounds:
- alpha-Kdo-(2->4)-alpha-Kdo-(2->6)-lipid IVA (E. coli) (MNXM1104740; chebi:60365), C84H148N2O37P2, charge -6, SMILES CCCCCCCCCCC[C@@H](O)CC(=O)N[C@H]1[C@H](OC[C@H]2O[C@H](OP(=O)([O-])[O-])[C@H](NC(=O)C[C@H](O)CCCCCCCCCCC)[C@@H](OC(=O)C[C@H](O)CCCCCCCCCCC)[C@@H]2O)O[C@H](CO[C@]2(C(=O)[O-])C[C@@H](O[C@]3(C(=O)[O-])C[C@@H](O)[C@@H](O)[C@@H]([C@H](O)CO)O3)[C@@H](O)[C@@H]([C@H](O)CO)O2)[C@@H](OP(=O)([O-])[O-])[C@@H]1OC(=O)C[C@H](O)CCCCCCCCCCC
- ADP-L-glycero-beta-D-manno-heptose (MNXM1108522; chebi:61506), C17H25N5O16P2, charge -2, SMILES NC1=C2N=CN([C@@H]3O[C@H](COP(=O)([O-])OP(=O)([O-])O[C@@H]4O[C@H]([C@@H](O)CO)[C@@H](O)[C@H](O)[C@@H]4O)[C@@H](O)[C@H]3O)C2=NC=N1
- heptosyl-Kdo2-lipid IVA (MNXM18349; metacycM:HEPTOSYL-KDO2-LIPID-IVA), C91H160N2O43P2, charge -6, SMILES CCCCCCCCCCC[C@@H](O)CC(=O)N[C@H]1[C@H](OC[C@H]2O[C@H](OP(=O)([O-])[O-])[C@H](NC(=O)C[C@H](O)CCCCCCCCCCC)[C@@H](OC(=O)C[C@H](O)CCCCCCCCCCC)[C@@H]2O)O[C@H](CO[C@]2(C(=O)[O-])C[C@@H](O[C@]3(C(=O)[O-])C[C@@H](O)[C@@H](O)[C@@H]([C@H](O)CO)O3)[C@@H](O[C@H]3O[C@H]([C@@H](O)CO)[C@@H](O)[C@H](O)[C@@H]3O)[C@@H]([C@H](O)CO)O2)[C@@H](OP(=O)([O-])[O-])[C@@H]1OC(=O)C[C@H](O)CCCCCCCCCCC
- H(+) (MNXM1; mnx:PROTON), H, charge 1, SMILES [H+]
- ADP (MNXM40333; chebi:456216), C10H12N5O10P2, charge -3, SMILES NC1=NC=NC2=C1N=CN2[C@@H]1O[C@H](COP(=O)([O-])OP(=O)([O-])[O-])[C@@H](O)[C@H]1O

The same reaction in each source database:
- MetaCyc: alpha-Kdo-(2->4)-alpha-Kdo-(2->6)-lipid IVA (E. coli) + ADP-L-glycero-beta-D-manno-heptose => H+ + heptosyl-Kdo2-lipid IVA + ADP
- ModelSEED: kdo2-lipid iva + ADP-L-glycero-D-manno-heptose = ADP + heptosyl-Kdo2-lipid IVA

Names: RXN0-5057.c; RXN0-5057.p

Source identifiers: MetaCyc RXN0-5057, ModelSEED rxn26092, ModelSEED rxn26093
MetaNetX MNXR123190
